MNXR161063: Phospholipid: diacylglycerol acyltransferase (22:6(4Z,7Z,10Z,13Z,16Z,19Z)/20:5(5Z,8Z,11Z,14Z,17Z)/20:4(5Z,8Z,11Z,14Z))

Reaction: 1,2-Diacyl-sn-glycerol(22:6(4Z,7Z,10Z,13Z,16Z,19Z)/20:5(5Z,8Z,11Z,14Z,17Z)) (MNXM1091585) + Phosphatidylethanolamine(18:2(9Z,12Z)/20:4(5Z,8Z,11Z,14Z)) (MNXM1093895) = 1-18:2(9Z,12Z)-2-lysophosphatidylethanolamine (MNXM1091656) + Triacylglycerol (22:6(4Z,7Z,10Z,13Z,16Z,19Z)/20:5(5Z,8Z,11Z,14Z,17Z)/20:4(5Z,8Z,11Z,14Z)) (MNXM1094235)
Not balanced or not checked.
Compounds:
- 1,2-Diacyl-sn-glycerol(22:6(4Z,7Z,10Z,13Z,16Z,19Z)/20:5(5Z,8Z,11Z,14Z,17Z)) (MNXM1091585; biggM:12dgr226n3205n3)
- Phosphatidylethanolamine(18:2(9Z,12Z)/20:4(5Z,8Z,11Z,14Z)) (MNXM1093895; biggM:pe182n6204n6)
- 1-18:2(9Z,12Z)-2-lysophosphatidylethanolamine (MNXM1091656; biggM:1agpe182)
- Triacylglycerol (22:6(4Z,7Z,10Z,13Z,16Z,19Z)/20:5(5Z,8Z,11Z,14Z,17Z)/20:4(5Z,8Z,11Z,14Z)) (MNXM1094235; biggM:tag226n3205n3204n6)

The same reaction in each source database:
- BiGG PLDAGAT_DHA_EPA_ARA_PE_13_c (Phospholipid: diacylglycerol acyltransferase (22:6(4Z,7Z,10Z,13Z,16Z,19Z)/20:5(5Z,8Z,11Z,14Z,17Z)/20:4(5Z,8Z,11Z,14Z))): 1-18:2(9Z,12Z)-2-lysophosphatidylethanolamine + Triacylglycerol (22:6(4Z,7Z,10Z,13Z,16Z,19Z)/20:5(5Z,8Z,11Z,14Z,17Z)/20:4(5Z,8Z,11Z,14Z)) = 1,2-Diacyl-sn-glycerol(22:6(4Z,7Z,10Z,13Z,16Z,19Z)/20:5(5Z,8Z,11Z,14Z,17Z)) + Phosphatidylethanolamine(18:2(9Z,12Z)/20:4(5Z,8Z,11Z,14Z))
